Target: PDZRN4
Organism: Homo sapiens
Identifier: Q6ZMN7
Protein name: PDZ domain-containing RING finger protein 4

Regulation collected from pathway and interaction resources:
BIRC6+RPS27A complex activates PDZRN4 [SIGNOR; PMID 34199813]
BIRC6+UBA52 complex activates PDZRN4 [SIGNOR; PMID 34199813]
BIRC6+UBB complex activates PDZRN4 [SIGNOR; PMID 34199813]
BIRC6+UBC complex activates PDZRN4 [SIGNOR; PMID 34199813]
RPS27A+UBE2A complex activates PDZRN4 [SIGNOR; PMID 34199813]
RPS27A+UBE2B complex activates PDZRN4 [SIGNOR; PMID 34199813]
RPS27A+UBE2C complex activates PDZRN4 [SIGNOR; PMID 34199813]
RPS27A+UBE2D1 complex activates PDZRN4 [SIGNOR; PMID 34199813]
RPS27A+UBE2D2 complex activates PDZRN4 [SIGNOR; PMID 34199813]
RPS27A+UBE2D3 complex activates PDZRN4 [SIGNOR; PMID 34199813]
RPS27A+UBE2D4 complex activates PDZRN4 [SIGNOR; PMID 34199813]
RPS27A+UBE2E1 complex activates PDZRN4 [SIGNOR; PMID 34199813]
RPS27A+UBE2E2 complex activates PDZRN4 [SIGNOR; PMID 34199813]
RPS27A+UBE2E3 complex activates PDZRN4 [SIGNOR; PMID 34199813]
RPS27A+UBE2G1 complex activates PDZRN4 [SIGNOR; PMID 34199813]
RPS27A+UBE2G2 complex activates PDZRN4 [SIGNOR; PMID 34199813]
RPS27A+UBE2H complex activates PDZRN4 [SIGNOR; PMID 34199813]
RPS27A+UBE2I complex activates PDZRN4 [SIGNOR; PMID 34199813]
RPS27A+UBE2J1 complex activates PDZRN4 [SIGNOR; PMID 34199813]
RPS27A+UBE2J2 complex activates PDZRN4 [SIGNOR; PMID 34199813]
RPS27A+UBE2K complex activates PDZRN4 [SIGNOR; PMID 34199813]
RPS27A+UBE2L3 complex activates PDZRN4 [SIGNOR; PMID 34199813]
RPS27A+UBE2L5 complex activates PDZRN4 [SIGNOR; PMID 34199813]
RPS27A+UBE2L6 complex activates PDZRN4 [SIGNOR; PMID 34199813]
RPS27A+UBE2M complex activates PDZRN4 [SIGNOR; PMID 34199813]
RPS27A+UBE2N complex activates PDZRN4 [SIGNOR; PMID 34199813]
RPS27A+UBE2NL complex activates PDZRN4 [SIGNOR; PMID 34199813]
RPS27A+UBE2Q1 complex activates PDZRN4 [SIGNOR; PMID 34199813]
RPS27A+UBE2Q2 complex activates PDZRN4 [SIGNOR; PMID 34199813]
RPS27A+UBE2R2 complex activates PDZRN4 [SIGNOR; PMID 34199813]
RPS27A+UBE2S complex activates PDZRN4 [SIGNOR; PMID 34199813]
RPS27A+UBE2T complex activates PDZRN4 [SIGNOR; PMID 34199813]
RPS27A+UBE2U complex activates PDZRN4 [SIGNOR; PMID 34199813]
RPS27A+UBE2V1 complex activates PDZRN4 [SIGNOR; PMID 34199813]
RPS27A+UBE2V2 complex activates PDZRN4 [SIGNOR; PMID 34199813]
RPS27A+UBE2W complex activates PDZRN4 [SIGNOR; PMID 34199813]
RPS27A+UBE2Z complex activates PDZRN4 [SIGNOR; PMID 34199813]
UBA52+UBE2A complex activates PDZRN4 [SIGNOR; PMID 34199813]
UBA52+UBE2B complex activates PDZRN4 [SIGNOR; PMID 34199813]
UBA52+UBE2C complex activates PDZRN4 [SIGNOR; PMID 34199813]
UBA52+UBE2D1 complex activates PDZRN4 [SIGNOR; PMID 34199813]
UBA52+UBE2D2 complex activates PDZRN4 [SIGNOR; PMID 34199813]
UBA52+UBE2D3 complex activates PDZRN4 [SIGNOR; PMID 34199813]
UBA52+UBE2D4 complex activates PDZRN4 [SIGNOR; PMID 34199813]
UBA52+UBE2E1 complex activates PDZRN4 [SIGNOR; PMID 34199813]
UBA52+UBE2E2 complex activates PDZRN4 [SIGNOR; PMID 34199813]
UBA52+UBE2E3 complex activates PDZRN4 [SIGNOR; PMID 34199813]
UBA52+UBE2G1 complex activates PDZRN4 [SIGNOR; PMID 34199813]
UBA52+UBE2G2 complex activates PDZRN4 [SIGNOR; PMID 34199813]
UBA52+UBE2H complex activates PDZRN4 [SIGNOR; PMID 34199813]
UBA52+UBE2I complex activates PDZRN4 [SIGNOR; PMID 34199813]
UBA52+UBE2J1 complex activates PDZRN4 [SIGNOR; PMID 34199813]
UBA52+UBE2J2 complex activates PDZRN4 [SIGNOR; PMID 34199813]
UBA52+UBE2K complex activates PDZRN4 [SIGNOR; PMID 34199813]
UBA52+UBE2L3 complex activates PDZRN4 [SIGNOR; PMID 34199813]
UBA52+UBE2L5 complex activates PDZRN4 [SIGNOR; PMID 34199813]
UBA52+UBE2L6 complex activates PDZRN4 [SIGNOR; PMID 34199813]
UBA52+UBE2M complex activates PDZRN4 [SIGNOR; PMID 34199813]
UBA52+UBE2N complex activates PDZRN4 [SIGNOR; PMID 34199813]
UBA52+UBE2NL complex activates PDZRN4 [SIGNOR; PMID 34199813]
UBA52+UBE2Q1 complex activates PDZRN4 [SIGNOR; PMID 34199813]
UBA52+UBE2Q2 complex activates PDZRN4 [SIGNOR; PMID 34199813]
UBA52+UBE2R2 complex activates PDZRN4 [SIGNOR; PMID 34199813]
UBA52+UBE2S complex activates PDZRN4 [SIGNOR; PMID 34199813]
UBA52+UBE2T complex activates PDZRN4 [SIGNOR; PMID 34199813]
UBA52+UBE2U complex activates PDZRN4 [SIGNOR; PMID 34199813]
UBA52+UBE2V1 complex activates PDZRN4 [SIGNOR; PMID 34199813]
UBA52+UBE2V2 complex activates PDZRN4 [SIGNOR; PMID 34199813]
UBA52+UBE2W complex activates PDZRN4 [SIGNOR; PMID 34199813]
UBA52+UBE2Z complex activates PDZRN4 [SIGNOR; PMID 34199813]
UBB+UBE2A complex activates PDZRN4 [SIGNOR; PMID 34199813]
UBB+UBE2B complex activates PDZRN4 [SIGNOR; PMID 34199813]
UBB+UBE2C complex activates PDZRN4 [SIGNOR; PMID 34199813]
UBB+UBE2D1 complex activates PDZRN4 [SIGNOR; PMID 34199813]
UBB+UBE2D2 complex activates PDZRN4 [SIGNOR; PMID 34199813]
UBB+UBE2D3 complex activates PDZRN4 [SIGNOR; PMID 34199813]
UBB+UBE2D4 complex activates PDZRN4 [SIGNOR; PMID 34199813]
UBB+UBE2E1 complex activates PDZRN4 [SIGNOR; PMID 34199813]
UBB+UBE2E2 complex activates PDZRN4 [SIGNOR; PMID 34199813]
UBB+UBE2E3 complex activates PDZRN4 [SIGNOR; PMID 34199813]
UBB+UBE2G1 complex activates PDZRN4 [SIGNOR; PMID 34199813]
UBB+UBE2G2 complex activates PDZRN4 [SIGNOR; PMID 34199813]
UBB+UBE2H complex activates PDZRN4 [SIGNOR; PMID 34199813]
UBB+UBE2I complex activates PDZRN4 [SIGNOR; PMID 34199813]
UBB+UBE2J1 complex activates PDZRN4 [SIGNOR; PMID 34199813]
UBB+UBE2J2 complex activates PDZRN4 [SIGNOR; PMID 34199813]
UBB+UBE2K complex activates PDZRN4 [SIGNOR; PMID 34199813]
UBB+UBE2L3 complex activates PDZRN4 [SIGNOR; PMID 34199813]
UBB+UBE2L5 complex activates PDZRN4 [SIGNOR; PMID 34199813]
UBB+UBE2L6 complex activates PDZRN4 [SIGNOR; PMID 34199813]
UBB+UBE2M complex activates PDZRN4 [SIGNOR; PMID 34199813]
UBB+UBE2N complex activates PDZRN4 [SIGNOR; PMID 34199813]
UBB+UBE2NL complex activates PDZRN4 [SIGNOR; PMID 34199813]
UBB+UBE2Q1 complex activates PDZRN4 [SIGNOR; PMID 34199813]
UBB+UBE2Q2 complex activates PDZRN4 [SIGNOR; PMID 34199813]
UBB+UBE2R2 complex activates PDZRN4 [SIGNOR; PMID 34199813]
UBB+UBE2S complex activates PDZRN4 [SIGNOR; PMID 34199813]
UBB+UBE2T complex activates PDZRN4 [SIGNOR; PMID 34199813]
UBB+UBE2U complex activates PDZRN4 [SIGNOR; PMID 34199813]
UBB+UBE2V1 complex activates PDZRN4 [SIGNOR; PMID 34199813]
UBB+UBE2V2 complex activates PDZRN4 [SIGNOR; PMID 34199813]
UBB+UBE2W complex activates PDZRN4 [SIGNOR; PMID 34199813]
UBB+UBE2Z complex activates PDZRN4 [SIGNOR; PMID 34199813]
UBC+UBE2A complex activates PDZRN4 [SIGNOR; PMID 34199813]
UBC+UBE2B complex activates PDZRN4 [SIGNOR; PMID 34199813]
UBC+UBE2C complex activates PDZRN4 [SIGNOR; PMID 34199813]
UBC+UBE2D1 complex activates PDZRN4 [SIGNOR; PMID 34199813]
UBC+UBE2D2 complex activates PDZRN4 [SIGNOR; PMID 34199813]
UBC+UBE2D3 complex activates PDZRN4 [SIGNOR; PMID 34199813]
UBC+UBE2D4 complex activates PDZRN4 [SIGNOR; PMID 34199813]
UBC+UBE2E1 complex activates PDZRN4 [SIGNOR; PMID 34199813]
UBC+UBE2E2 complex activates PDZRN4 [SIGNOR; PMID 34199813]
UBC+UBE2E3 complex activates PDZRN4 [SIGNOR; PMID 34199813]
UBC+UBE2G1 complex activates PDZRN4 [SIGNOR; PMID 34199813]
UBC+UBE2G2 complex activates PDZRN4 [SIGNOR; PMID 34199813]
UBC+UBE2H complex activates PDZRN4 [SIGNOR; PMID 34199813]
UBC+UBE2I complex activates PDZRN4 [SIGNOR; PMID 34199813]
UBC+UBE2J1 complex activates PDZRN4 [SIGNOR; PMID 34199813]
UBC+UBE2J2 complex activates PDZRN4 [SIGNOR; PMID 34199813]
UBC+UBE2K complex activates PDZRN4 [SIGNOR; PMID 34199813]
UBC+UBE2L3 complex activates PDZRN4 [SIGNOR; PMID 34199813]
UBC+UBE2L5 complex activates PDZRN4 [SIGNOR; PMID 34199813]
UBC+UBE2L6 complex activates PDZRN4 [SIGNOR; PMID 34199813]
UBC+UBE2M complex activates PDZRN4 [SIGNOR; PMID 34199813]
UBC+UBE2N complex activates PDZRN4 [SIGNOR; PMID 34199813]
UBC+UBE2NL complex activates PDZRN4 [SIGNOR; PMID 34199813]
UBC+UBE2Q1 complex activates PDZRN4 [SIGNOR; PMID 34199813]
UBC+UBE2Q2 complex activates PDZRN4 [SIGNOR; PMID 34199813]
UBC+UBE2R2 complex activates PDZRN4 [SIGNOR; PMID 34199813]
UBC+UBE2S complex activates PDZRN4 [SIGNOR; PMID 34199813]
UBC+UBE2T complex activates PDZRN4 [SIGNOR; PMID 34199813]
UBC+UBE2U complex activates PDZRN4 [SIGNOR; PMID 34199813]
UBC+UBE2V1 complex activates PDZRN4 [SIGNOR; PMID 34199813]
UBC+UBE2V2 complex activates PDZRN4 [SIGNOR; PMID 34199813]
UBC+UBE2W complex activates PDZRN4 [SIGNOR; PMID 34199813]
UBC+UBE2Z complex activates PDZRN4 [SIGNOR; PMID 34199813]
AR (Androgen receptor) regulates transcription of PDZRN4 [HTRIdb; PMID 20610535]

Intercellular roles and location: intracellular